HAUS1: pathway-derived functional interactions
Reactome functional interaction network. Organism: Homo sapiens.

- HAUS1 acts on [catalysis] RAB8A.
- HAUS1 is acted on by [activation] SEPTIN2.
- HAUS1 is acted on by [catalysis, same complex, shared input] PLK1.
- HAUS1 is functionally linked, without direction, to [same complex, shared input] AHI1, AJUBA, B9D1, B9D2, BORA, C2CD3, CC2D2A, CEP164, CEP83, CEP89, FBF1, HMMR, MARK4, MKS1, MZT1, MZT2A, MZT2B, NEDD1, NME7, NPHP1, NPHP4, NUMA1, RAB11A, RAB3IP, RPGRIP1L, SCLT1, TCTN1, TCTN2, TCTN3, TMEM216, TMEM67, TPX2, TTBK2, TUBG1, TUBG2, TUBGCP2, TUBGCP3, TUBGCP4, TUBGCP5, TUBGCP6.
- HAUS1 is functionally linked, without direction, to [same complex] ACTR1A, AKAP9, ALMS1, AURKA, CCP110, CDK1, CDK5RAP2, CEP131, CEP135, CEP152, CEP162, CEP192, CEP250, CEP290, CEP41, CEP43, CEP57, CEP63, CEP70, CEP72, CEP76, CEP78, CEP97, CETN2, CKAP5, CLASP1, CNTRL, CPAP, CSNK1D, CSNK1E, DCTN1, DCTN2, DCTN3, DYNC1H1, DYNC1I2, DYNLL1, HAUS2, HAUS3, HAUS4, HAUS5, HAUS6, HAUS7, HAUS8, HSP90AA1, IQCB1, KIF24, MAPRE1, NDE1, NEK2, NINL, ODF2, OFD1, PAFAH1B1, PCM1, PCNT, PLK4, PPP2R1A, PRKACA, PRKAR2B, SDCCAG8, SFI1, SSNA1, TUBA1A, TUBA4A, TUBB, TUBB4A, TUBB4B, YWHAE, YWHAG.